Reaction: L-alanine (MNXM1105732) + L-threonine (MNXM142) = L-alanyl-L-threonine (MNXM1369385) + H2O (WATER)
Mass and charge balanced.

The same reaction in each source database:
- MetaCyc: L-alanyl-L-threonine + H2O => L-alanine + L-threonine
- Rhea: L-alanyl-L-threonine + H2O = L-threonine + L-alanine
- ModelSEED: H2O + ala-thr = L-Alanine + L-Threonine

Names: RXN0-6980.c; cytosol non-specific dipeptidase
EC numbers: 3.4.13.18 (cytosol non-specific dipeptidase)
Source identifiers: MetaCyc RXN0-6980, Rhea 37299, ModelSEED rxn18044
MetaNetX MNXR123349
